valrubicin
Type: chemical
Organism: Homo sapiens
Identifier: CHEBI:135876

Targets:
1. valrubicin (chemical) down-regulates the activity of TOP2A by chemical inhibition. PMID 16019763
2. valrubicin (chemical) down-regulates the activity of TOP2B by chemical inhibition. PMID 16019763